Pathway: UDP-alpha-D-glucuronate biosynthesis
Organism: Oryza sativa subsp. japonica (Rice)

Class: Nucleotide-sugar biosynthesis

Sub-pathway: UDP-alpha-D-glucuronate from UDP-alpha-D-glucose
Step 1 of 1: UDP-glucose 6-dehydrogenase 1, gene UGD1 (Os03g0425600), UniProt Q75GS4, EC 1.1.1.22
  UDP-alpha-D-glucose + 2 NAD(+) + H2O = UDP-alpha-D-glucuronate + 2 NADH + 3 H(+) [RHEA:23596]
  Function: Involved in the biosynthesis of UDP-glucuronic acid (UDP-GlcA), providing nucleotide sugars for cell-wall polymers.
Step 1 of 1: UDP-glucose 6-dehydrogenase 2, gene UGD2 (Os03g0604200), UniProt B7F958, EC 1.1.1.22
  UDP-alpha-D-glucose + 2 NAD(+) + H2O = UDP-alpha-D-glucuronate + 2 NADH + 3 H(+) [RHEA:23596]
  Function: Involved in the biosynthesis of UDP-glucuronic acid (UDP-GlcA), providing nucleotide sugars for cell-wall polymers.
Step 1 of 1: UDP-glucose 6-dehydrogenase 3, gene UGD3 (Os03g0757900), UniProt Q9AUV6, EC 1.1.1.22
  UDP-alpha-D-glucose + 2 NAD(+) + H2O = UDP-alpha-D-glucuronate + 2 NADH + 3 H(+) [RHEA:23596]
Step 1 of 1: UDP-glucose 6-dehydrogenase 4, gene UGD4 (Os12g0443500), UniProt Q2QS14, EC 1.1.1.22
  UDP-alpha-D-glucose + 2 NAD(+) + H2O = UDP-alpha-D-glucuronate + 2 NADH + 3 H(+) [RHEA:23596]
Step 1 of 1: UDP-glucose 6-dehydrogenase 5, gene UGD5 (Os12g0443600), UniProt Q2QS13, EC 1.1.1.22
  UDP-alpha-D-glucose + 2 NAD(+) + H2O = UDP-alpha-D-glucuronate + 2 NADH + 3 H(+) [RHEA:23596]
  Function: Involved in the biosynthesis of UDP-glucuronic acid (UDP-GlcA), providing nucleotide sugars for cell-wall polymers.
